# ecdysone 20-monooxygenase
KEGG ortholog K10723
Symbol: SHD, CYP314A1
EC: 1.14.99.22

Reactions catalysed
* Ecdysone + Reduced acceptor + Oxygen <=> 20-Hydroxyecdysone + Acceptor + H2O (R02374)

Pathways
* Insect hormone biosynthesis (map00981)
* Metabolic pathways (map01100)

Modules
* Molting hormone biosynthesis, insects, 2,22,25-trideoxyecdysone => ecdysone => 20-hydroxyecdysone (M01013)

Functional classification
* KEGG Orthology (KO) > Brite Hierarchies > Protein families: metabolism > Cytochrome P450
* Enzymes > 1. Oxidoreductases > 1.14  Acting on paired donors, with incorporation or reduction of molecular oxygen > 1.14.99  Miscellaneous > 1.14.99.22  ecdysone 20-monooxygenase
* Cytochrome P450 > Cytochrome P450, animal type > CYP314 family

Genes in model organisms
* Drosophila melanogaster (fruit fly): shd

Cross-references
* GO: 0004501

References
* Petryk A et al. Shade is the Drosophila P450 enzyme that mediates the hydroxylation of ecdysone to the steroid insect molting hormone 20-hydroxyecdysone. Proc Natl Acad Sci U S A 100:13773-8 (2003) doi:10.1073/pnas.2336088100
